Pathway figure: Pulmonary alveolar proteinosis, a primary immunodeficiency of impaired GM-CSF stimulation of macrophages
Paper: Pulmonary alveolar proteinosis, a primary immunodeficiency of impaired GM-CSF stimulation of macrophages. Bruce C. Trapnell, et al. Curr Opin Immunol. ;21(5):514-521. PMC2779868, F3
Candidate Homo sapiens genes, from OCR of the figure and alias matching: TNF, CSF2, STAT5B, STAT5A, SPI1, IRF6

Caption: GM-CSF produced locally in the lung interacts with receptors on nearby alveolar macrophages stimulating terminal differentiation (paracrine mode) thereby enabling the numerous functions and signaling pathways, e.g., TLR4 pathway. Pathological stimuli activate signaling pathways with biologic responses important to host defense of that cell. GM-CSF released by and binding to the cell’s own GM-CSF receptors (autocrine mode) switches them into the tyrosine577-mediated, high activity state [], activating the macrophage, which enhances immune functions and stimulates proliferation. This autocrine mode of action provides a fine control for GM-CSF to modulate host defenses on a microscopic scale in the local microenvironment of the cell (i.e., after encountering a pathogen) independent of other components of regional or systemic immunity. GM-CSF originating from a ‘upstream’ site of inflammation can stimulate macrophages at distal sites (endocrine mode), which may result in unnecessary (pathologic) activation. Low levels of GM-CSF autoantibodies in healthy individuals appear to block endocrine signaling and may modulate autocrine modes of GM-CSF signaling, whereas high levels in PAP patients also block paracrine signaling resulting in maturational arrest of macrophages.
